Aurachin B + H2O <=> 3,4-Dihydroxy-2-methy-4-[(2E,6E)-farnesyl]-3,4-dihydroquinoline 1-oxide
KEGG reaction R11148

## Equation
Aurachin B + H2O <=> 3,4-Dihydroxy-2-methy-4-[(2E,6E)-farnesyl]-3,4-dihydroquinoline 1-oxide

## Compounds
  H2O (C00001, H2O)
  Aurachin B (C21140, C25H33NO2)
  3,4-Dihydroxy-2-methy-4-[(2E,6E)-farnesyl]-3,4-dihydroquinoline 1-oxide (C21142, C25H35NO3)

## Substrate-product pairs
  Aurachin B / 3,4-Dihydroxy-2-methy-4-[(2E,6E)-farnesyl]-3,4-dihydroquinoline 1-oxide (RC03370)

## Enzymes
  aurachin B dehydrogenase (EC 1.1.1.394)

## Comment
  spontaneous
  the second step of two-step reaction (see R11149, R11147+R11148)

## Cross-references
  RHEA: 48723 48727
